GLB1L3
Organism: Homo sapiens
Identifier: Q8NCI6
Protein name: Beta-galactosidase-1-like protein 3

Regulation collected from pathway and interaction resources:
- AR (Androgen receptor) regulates transcription of GLB1L3 [HTRIdb; PMID 20610535]
- FOXP3 (Forkhead box protein P3) regulates transcription of GLB1L3 [HTRIdb; PMID 20554955]

Intercellular roles and location: intracellular